Elexacaftor Drug Metabolism (SMP0130915)

Organism: Homo sapiens
Category: Metabolite Pathway / Metabolic

Description:
Elexacaftor is a drug that is not metabolized by the human body as determined by current research and biotransformer analysis. Elexacaftor passes through the liver and is then excreted from the body mainly through the kidney.

Proteins:
Solute carrier organic anion transporter family member 1B1 (SLCO1B1, Q9Y6L6)

Compounds and other labels in the diagram:
Liver

References:
PMID 29126136, PMID 10358072, PMID 10601278, PMID 10644574